Organism: Pseudoalteromonas translucida (strain TAC 125)

Sub-pathway: S-methyl-5-thio-alpha-D-ribose 1-phosphate from S-methyl-5'-thioadenosine (hydrolase route)
Step 1 of 2: 5'-methylthioadenosine/S-adenosylhomocysteine nucleosidase, gene mtnN (PSHAa0547), UniProt Q3ILJ7, EC 3.2.2.9
  S-adenosyl-L-homocysteine + H2O = S-(5-deoxy-D-ribos-5-yl)-L-homocysteine + adenine [RHEA:17805]
  S-methyl-5'-thioadenosine + H2O = 5-(methylsulfanyl)-D-ribose + adenine [RHEA:13617]
  5'-deoxyadenosine + H2O => 5-deoxy-D-ribose + adenine [RHEA:29859]
  Function: Catalyzes the irreversible cleavage of the glycosidic bond in both 5'-methylthioadenosine (MTA) and S-adenosylhomocysteine (SAH/AdoHcy) to adenine and the corresponding thioribose, 5'-methylthioribose and S-ribosylhomocysteine, respectively. Also cleaves 5'-deoxyadenosine, a toxic by-product of radical S-adenosylmethionine (SAM) enzymes, into 5-deoxyribose and adenine.
  Evidence for the pathway: by sequence model

Sub-pathway: L-methionine from S-methyl-5-thio-alpha-D-ribose 1-phosphate
Step 2 of 6: Methylthioribulose-1-phosphate dehydratase, gene mtnB (PSHAa2922), UniProt Q3IJW1, EC 4.2.1.109
  5-(methylsulfanyl)-D-ribulose 1-phosphate = 5-methylsulfanyl-2,3-dioxopentyl phosphate + H2O [RHEA:15549]
  Cofactors: Zn(2+)
  Function: Catalyzes the dehydration of methylthioribulose-1-phosphate (MTRu-1-P) into 2,3-diketo-5-methylthiopentyl-1-phosphate (DK-MTP-1-P).
  Evidence for the pathway: by sequence model

Pathway: L-methionine biosynthesis via salvage pathway (amino-acid biosynthesis) in Pseudoalteromonas translucida (strain TAC 125).
